EC 3.4.11.21: aspartyl aminopeptidase

Class: Hydrolases (EC 3.-.-.-) > Acting on peptide bonds (peptidases) (EC 3.4.-.-) > Aminopeptidases (EC 3.4.11.-)
Reaction catalysed:
- Release of an N-terminal aspartate or glutamate from a peptide, with a preference for aspartate
Comments:
- Aminoacyl-arylamides are poor substrates.
- Belongs to peptidase family M18.
Cofactors recorded on its proteins: Zn(2+) (11)

Swiss-Prot proteins (11 in 11 organisms):
- Aspergillus oryzae (strain ATCC 42149 / RIB 40) (Yellow koji mold): dapA (Q2UPZ7)
- Bos taurus (Bovine): DNPEP (Q2HJH1)
- Caenorhabditis elegans: dnpp-1 (Q19087)
- Dictyostelium discoideum (Social amoeba): dnpep (Q54M70)
- Homo sapiens (Human): DNPEP (Q9ULA0)
- Mus musculus (Mouse): Dnpep (Q9Z2W0)
- Plasmodium falciparum (isolate 3D7): M18AAP (Q8I2J3)
- Pongo abelii (Sumatran orangutan) (Pongo pygmaeus abelii): DNPEP (Q5RBT2)
- Ricinus communis (Castor bean): RCOM_1506700 (B9RAJ0)
- Saccharomyces cerevisiae (strain ATCC 204508 / S288c) (Baker's yeast): APE4 (P38821)
- Schizosaccharomyces pombe (strain 972 / ATCC 24843) (Fission yeast): ape4 (O36014)
